(2R)-3-Sulfolactate (cpd08367) in ModelSEED biochemistry

formula C3H4O6S, charge -2, mass 168.0; SMILES O=C([O-])[C@@H](O)CS(=O)(=O)[O-]; InChIKey CQQGIWJSICOUON-REOHCLBHSA-L

Synonyms: (2R)-2-hydroxy-3-sulfopropanoate; (2R)-2-hydroxy-3-sulfonatopropanoate; (R)-3-sulfolactic acid; (R)-sulfolactate; (R)-3-Sulfolactate; D-sulfolactate; L-sulfolactate

KEGG C11537; MetaCyc CPD-367; ChEBI 58738; BiGG sl__L

Formed in:
- H2O + (2R)-Phosphosulfolactate => Phosphate + (2R)-3-Sulfolactate (rxn04036, EC 3.1.3.71)
- H2O + 2 NAD + (R)-2,3-Dihydroxypropane-1-sulfonate <=> 2 NADH + 3 H+ + (2R)-3-Sulfolactate (rxn16387, EC 1.1.1.308)
Consumed in:
- NAD + (2R)-3-Sulfolactate <=> NADH + H+ + 3-Sulfopyruvate (rxn04934, EC 1.1.1.272, 1.1.1.337)
- NADP + (2R)-3-Sulfolactate <=> NADPH + H+ + 3-Sulfopyruvate (rxn04935, EC 1.1.1.272, 1.1.1.338)
- (2R)-3-Sulfolactate => Pyruvate + Sulfite (rxn15696, EC 4.4.1.24)
- (2R)-3-Sulfolactate + NAD-P-OR-NOP <=> H+ + 3-Sulfopyruvate + NADH-P-OR-NOP (rxn16881, EC 1.1.1.272)